MNXR193024: reaction in the MetaNetX namespace

Reaction: (2S)-2-(carboxyamino)-3-(methylamino)propanoate + 2 H(+) = CO2 + L-BMAA
Mass and charge balanced.
Compounds:
- (2S)-2-(carboxyamino)-3-(methylamino)propanoate (MNXM1132300; metacycM:CPD-23033), C5H8N2O4, charge -2, SMILES CNC[C@H](NC(=O)[O-])C(=O)[O-]
- H(+) (MNXM1; mnx:PROTON), H, charge 1, SMILES [H+]
- CO2 (MNXM13; chebi:16526), CO2, charge 0, SMILES O=C=O
- L-BMAA (MNXM36628; chebi:73169), C4H10N2O2, charge 0, SMILES CNC[C@H](N)C(=O)O

The same reaction in each source database:
- MetaCyc RXN-21302: (2S)-2-(carboxyamino)-3-(methylamino)propanoate + 2 H+ => 3-(methylamino)-L-alanine + CO2
